Organism: Pseudomonas aeruginosa PAO1
General function: Involved in 3-isopropylmalate dehydratase activity
Specific function: Catalyzes the isomerization between 2-isopropylmalate and 3-isopropylmalate, via the formation of 2-isopropylmaleate

Reactions
(R)-2-Methylmalate <=> Citraconic acid + Water
Citraconic acid + Water => Citramalic acid

Pathways
Metabolic pathways (pae01100); Valine, leucine and isoleucine biosynthesis (pae00290)

Metabolites
2-Isopropylmalic acid; 3-Isopropylmalate; Citraconic acid; D-Erythro-3-Methylmalate; Isopropylmaleate; Water

Gene Ontology
Component: 3-isopropylmalate dehydratase complex; macromolecular complex; protein complex
Function: 3-isopropylmalate dehydratase activity; carbon-oxygen lyase activity; catalytic activity; hydro-lyase activity; lyase activity
Process: branched chain family amino acid metabolic process; cellular amino acid and derivative metabolic process; cellular amino acid metabolic process; cellular metabolic process; leucine biosynthetic process; leucine metabolic process; metabolic process

Protein: 3-isopropylmalate dehydratase small subunit (leuD, PA3120); also called Alpha-IPM isomerase, IPMI, Isopropylmalate isomerase